A KEGG ortholog group

[Reactions catalysed]
  (S)-2,3-Epoxysqualene <=> Protostadienol (R09689)

[Pathways]
  Sesquiterpenoid and triterpenoid biosynthesis (map00909)

[Functional classification]
  Enzymes > 5. Isomerases > 5.4  Intramolecular transferases > 5.4.99  Transferring other groups > 5.4.99.32  this ortholog

This ortholog is protostadienol synthase.
KEGG ortholog K15811
Symbol: PDSA, HELA
EC: 5.4.99.32

[Cross-references]
  COG: COG1657

[References]
  Lodeiro S et al. Protostadienol biosynthesis and metabolism in the pathogenic fungus Aspergillus fumigatus. Org Lett 11:1241-4 (2009) doi:10.1021/ol802696a
